enabled by hcnl1 Drer
GO-CAM causal activity model. Organism: Danio rerio.

Activities:
1. voltage-gated proton channel activity, enabled by hcnl1 [PMID 32467169]
   occurs in: sperm head [PMID 32467169]

Gene products: hcnl1